FGFR signaling pathway
Fibroblast Growth Factor Receptor 2 (FGFR2) Mutation Related Syndromic Craniosynostosis. Saïd C. Azoury, et al. Int J Biol Sci. 2017;13(12):1479-1488. PMC5723914, Figure 1

Schematic representation of FGFR signaling pathway. A typical FGFR gene encodes a tyrosine kinase (TK) receptor. This receptor has an extracellular ligand-binding sites, which are comprised of immunoglobulin-like domains (IgI, IgII and IgIII), transmembrane region and divided intracellular tyrosine kinase domains, TK1 and TK2. The signaling pathway mainly operates through at least 3 distinct pathways. Initiation of RAS/MAPK pathways starts with formation of FRS2 complex and regulates cell proliferation and differentiation. The PI3K/AKT pathway controls cells survival and fate determination after getting initiated by FRS2 complex formation. Activation of PKC pathway started with binding of PLCγ to the activated FGFR and regulates morphogenesis and migration of cells.

Text mining of the figure suggests these Homo sapiens genes: IGL, FRS2, GRB2, GAB1
